Ccdc19: innate immunity interactions
Curated in InnateDB. Organism: Mus musculus.

Tal1 interacts with Ccdc19 (physical association; Ccdc19 dna). chromatin immunoprecipitation assay, hematopoietic progenitor cell, hematopoietic cell line, PMID 19346495